# Glial cells
Organism: Homo sapiens
Source: UniProt tissue, tissue

Members (9):
AFAP1L1, APLNR, APOE, DCANP1, FGF9, KIAA0513, PEG3, PLK5, RBM4